3-Ethynyl-5alpha-androstane-3beta,17beta-diol
KEGG compound C15199

Properties:
* Formula: C21H32O2
* Exact mass: 316.2402
* Mol weight: 316.48

Cross-references:
* PubChem: 17396196
* ChEBI: 79714
* J-GLOBAL: J2.790.760A
